AbgR regulon
Photorhabdus luminescens subsp. laumondii TTO1, RegPrecise 3

Biological process: p-aminobenzoyl-glutamate utilization
Effector: p-aminobenzoyl-glutamate
Regulator family: LysR
Regulator locus tag: plu3727
Regulog: AbgR - Enterobacteriales
Regulator type: Transcription factor
Regulation mode: repressor (activator)
Size: 4 genes in 2 operons
Method: comparative genomics reconstruction; positions are relative to the first gene's start codon

Regulated operons:
Operon abgA-abgB-abgT
  Site: GATAACTTTTAATTATA at -261 (score 5.1)
  abgA (plu3726): aminobenzoyl-glutamate utilization protein A
  abgB (plu3725): aminobenzoyl-glutamate utilization protein B
  abgT (plu3724): aminobenzoyl-glutamate transport protein
Operon abgR
  Site: TATAATTAAAAGTTATC at -30 (score 5.1)
  abgR (plu3727): transcriptional regulator AbgR
